Reaction: Tyramine + NADPH + Oxygen + H+ <=> Dopamine + NADP+ + H2O
KEGG reaction R13731

Equation:
Tyramine + NADPH + Oxygen + H+ <=> Dopamine + NADP+ + H2O

Orthologs:
  tyramine/3-methoxytyramine hydroxylase (CYP76AD131, K29214)
